Pathway: lipopolysaccharide biosynthesis
Organism: Escherichia coli (strain K12 / DH10B)

Class: Bacterial outer membrane biogenesis

Member: Bifunctional polymyxin resistance protein ArnA, gene arnA (ECDH10B_2415), UniProt B1X8W8, EC 2.1.2.13, 1.1.1.305
  UDP-alpha-D-glucuronate + NAD(+) = UDP-beta-L-threo-pentopyranos-4-ulose + CO2 + NADH [RHEA:24702]
  UDP-4-amino-4-deoxy-beta-L-arabinose + (6R)-10-formyltetrahydrofolate = UDP-4-deoxy-4-formamido-beta-L-arabinose + (6S)-5,6,7,8-tetrahydrofolate + H(+) [RHEA:24706]
  Function: Bifunctional enzyme that catalyzes the oxidative decarboxylation of UDP-glucuronic acid (UDP-GlcUA) to UDP-4-keto-arabinose (UDP-Ara4O) and the addition of a formyl group to UDP-4-amino-4-deoxy-L-arabinose (UDP-L-Ara4N) to form UDP-L-4-formamido-arabinose (UDP-L-Ara4FN). The modified arabinose is attached to lipid A and is required for resistance to polymyxin and cationic antimicrobial peptides.
  Evidence for the pathway: by sequence model
Member: UDP-4-amino-4-deoxy-L-arabinose--oxoglutarate aminotransferase, gene arnB (ECDH10B_2413), UniProt B1X8W6, EC 2.6.1.87
  UDP-4-amino-4-deoxy-beta-L-arabinose + 2-oxoglutarate = UDP-beta-L-threo-pentopyranos-4-ulose + L-glutamate [RHEA:24710]
  Cofactors: pyridoxal 5'-phosphate
  Evidence for the pathway: by sequence model
Member: Undecaprenyl-phosphate 4-deoxy-4-formamido-L-arabinose transferase, gene arnC (ECDH10B_2414), UniProt B1X8W7, EC 2.4.2.53
  UDP-4-deoxy-4-formamido-beta-L-arabinose + di-trans,octa-cis-undecaprenyl phosphate = 4-deoxy-4-formamido-alpha-L-arabinopyranosyl di-trans,octa-cis-undecaprenyl phosphate + UDP [RHEA:27722]
  Location: Cell inner membrane; Multi-pass membrane protein
  Evidence for the pathway: by sequence model
Member: Probable 4-deoxy-4-formamido-L-arabinose-phosphoundecaprenol deformylase ArnD, gene arnD (ECDH10B_2416), UniProt B1X8W9, EC 3.5.1.n3
  4-deoxy-4-formamido-alpha-L-arabinopyranosyl di-trans,octa-cis-undecaprenyl phosphate + H2O = 4-amino-4-deoxy-alpha-L-arabinopyranosyl di-trans,octa-cis-undecaprenyl phosphate + formate [RHEA:27734]
  Function: Catalyzes the deformylation of 4-deoxy-4-formamido-L-arabinose-phosphoundecaprenol to 4-amino-4-deoxy-L-arabinose-phosphoundecaprenol. The modified arabinose is attached to lipid A and is required for resistance to polymyxin and cationic antimicrobial peptides.
  Evidence for the pathway: by sequence model
Member: Probable 4-amino-4-deoxy-L-arabinose-phosphoundecaprenol flippase subunit ArnE, gene arnE (ECDH10B_2418), UniProt B1X8X1
  Location: Cell inner membrane; Multi-pass membrane protein
  Function: Translocates 4-amino-4-deoxy-L-arabinose-phosphoundecaprenol (alpha-L-Ara4N-phosphoundecaprenol) from the cytoplasmic to the periplasmic side of the inner membrane.
  Evidence for the pathway: by sequence model
Member: Probable 4-amino-4-deoxy-L-arabinose-phosphoundecaprenol flippase subunit ArnF, gene arnF (ECDH10B_2419), UniProt B1X8X2
  Location: Cell inner membrane; Multi-pass membrane protein
  Function: Translocates 4-amino-4-deoxy-L-arabinose-phosphoundecaprenol (alpha-L-Ara4N-phosphoundecaprenol) from the cytoplasmic to the periplasmic side of the inner membrane.
  Evidence for the pathway: by sequence model
Member: 2-dehydro-3-deoxyphosphooctonate aldolase, gene kdsA (ECDH10B_1268), UniProt B1XAQ6, EC 2.5.1.55
  D-arabinose 5-phosphate + phosphoenolpyruvate + H2O = 3-deoxy-alpha-D-manno-2-octulosonate-8-phosphate + phosphate [RHEA:14053]
  Location: Cytoplasm
  Evidence for the pathway: by sequence model
Member: 3-deoxy-manno-octulosonate cytidylyltransferase, gene kdsB (ECDH10B_0988), UniProt B1X8M2, EC 2.7.7.38
  3-deoxy-alpha-D-manno-oct-2-ulosonate + CTP = CMP-3-deoxy-beta-D-manno-octulosonate + diphosphate [RHEA:23448]
  Location: Cytoplasm
  Evidence for the pathway: by sequence model
